MNXR123232: reaction in the MetaNetX namespace

Reaction: CO2 (MNXM13) [side 1] + 2 e(-) (MNXM861) [side 2] = formate (MNXM39) [side 1]
Not balanced or not checked. Transport between compartments.
Compounds:
- CO2 (MNXM13; chebi:16526), CO2, charge 0, SMILES O=C=O
- e(-) (MNXM861; chebi:10545)
- formate (MNXM39; chebi:15740), CHO2, charge -1, SMILES [H]C(=O)[O-]

The same reaction in each source database:
- MetaCyc RXN0-5253: CO2 [outside] + H+ [outside] + 2 E- [inside] => formate [outside]
